RPL22L1
Type: protein
Organism: Homo sapiens
Identifier: Q6P5R6
Protein name: Ribosomal protein eL22-like

Curated causal relations that act on it:
- RPL22 (Large ribosomal subunit protein eL22) down-regulates RPL22L1 (indirect).
  Evidence (PMID 23990801; Homo sapiens): We find that rpl22 directly represses expression of rpl22l1 mrna by binding to an internal hairpin structure.